One subsystem of iAM_Pk459, a genome-scale metabolic model of Plasmodium knowlesi strain H: 1 reaction and 1 gene.
The model file names no subsystems; reactions are grouped by the subsystem or pathway that their identifiers have in BiGG, VMH, KEGG or MetaCyc, so a group may be only a fragment of its pathway.

reaction | equation | compartment | EC | gene rule | PMID
Farnesyltranstransferase | Farnesyl diphosphate + Isopentenyl diphosphate => Geranylgeranyl diphosphate + Diphosphate | cytosol | 2.5.1.29 | PKNH_0945300 | -

Subsystem: Cholesterol metabolism